Text mining of the figure suggests these Homo sapiens genes: CD69, TGFBR1, PLCG1, ITGAE, RUNX3, ILK, CDH1, CCL3
Text mining of the figure suggests these Mus musculus genes: Smad2, Cd69, Tgfbr1, Plcg1, Itgae, Runx3, Ilk, Cdh1, Ccl3

Caption: Complex immunological functions associated with CD103. TGFβ stimulates the SMAD pathway, transcriptionally upregulating CD103. At the same time, TGFβ also increases the affinity of CD103 for its ligand, E-cadherin, through phosphorylation of integrin-linked kinase (ILK). Enhanced binding affinity via conformational changes in CD103 is also achieved through activation of chemokine receptors (for example, by CCL3). TCR signaling also enhances CD103 expression via NFAT. Together, these elements of “inside out” signaling culminate in the facilitation of ligand binding. Binding of CD103 to E-cadherin, on the other hand, causes or enhances various effector functions in T cells as elements of “outside-in” signaling. These include, for example, activation of the paxillin signaling pathway with effects on cell migration, cytokine secretion, re-localization, and depletion of cytotoxic granules, and ultimately cytotoxicity and death of the target cell.
Paper: Integrin αE(CD103)β7 in Epithelial Cancer. Johanna C. Hoffmann, et al. Cancers (Basel). 2021 Dec;13(24):6211. PMC8699740, F2
Pathway figure: Integrin AE(CD103)B7 in Epithelial Cancer
